Organism: Staphylococcus aureus (strain JH9)

Sub-pathway: D-fructose 6-phosphate from N-acetylneuraminate
Step 1 of 5: N-acetylneuraminate lyase, gene nanA (SaurJH9_0298), UniProt A5IPI2, EC 4.1.3.3
  aceneuramate = aldehydo-N-acetyl-D-mannosamine + pyruvate [RHEA:23296]
  Location: Cytoplasm
  Function: Catalyzes the reversible aldol cleavage of N-acetylneuraminic acid (sialic acid; Neu5Ac) to form pyruvate and N-acetylmannosamine (ManNAc) via a Schiff base intermediate.
  Evidence for the pathway: by sequence model
Step 3 of 5: N-acetylmannosamine-6-phosphate 2-epimerase, gene nanE (SaurJH9_0301), UniProt A5IPI5, EC 5.1.3.9
  an N-acyl-D-mannosamine 6-phosphate => an N-acyl-D-glucosamine 6-phosphate [RHEA:23932]
  aldehydo-N-acetyl-D-mannosamine 6-phosphate => N-acetyl-D-glucosamine 6-phosphate [RHEA:25257]
  Evidence for the pathway: by sequence model
Step 5 of 5: Glucosamine-6-phosphate deaminase, gene nagB (SaurJH9_0592), UniProt A5IQC3, EC 3.5.99.6
  alpha-D-glucosamine 6-phosphate + H2O = beta-D-fructose 6-phosphate + NH4(+) [RHEA:12172]
  Evidence for the pathway: by sequence model

Pathway: N-acetylneuraminate degradation (amino-sugar metabolism) in Staphylococcus aureus (strain JH9).
